Relations of Homo sapiens DDX24 in PhosphoSitePlus, through Pathway Commons

DDX24 has its phosphorylation controlled by CHEK1 [PMID 15302935, 16964243, 17081983, 18318008, 18452278, 18669648 and 41 more].